Relations of Homo sapiens SMC3 in Comparative Toxicogenomics Database, through Pathway Commons
Pathway Commons computed the links between genes from records about chemicals. Many just mean that two genes share a chemical or a treatment in the cited papers.

SMC3 has its expression controlled by CYP3A4 [PMID 33884520]; NOG [PMID 27188386].
SMC3 is affected by (-)-demecolcine [PMID 23649840]; 2,3,7,8-tetrachlorodibenzodioxine [PMID 21570461, 22574217]; Cuprizon [PMID 34122009]; FR900359 [PMID 37730182]; Phosphorus [PMID 17715259]; all-trans-retinoic acid [PMID 21934132, 33167477]; aristolochic acid A [PMID 33212167]; benzatropine [PMID 34122009]; benzo[a]pyrene [PMID 32717239]; benzo[a]pyrene diol epoxide I [PMID 20018196, 20382639, 26238291]; bortezomib [PMID 20977926]; busulfan [PMID 20933509]; cadmium sulfate [PMID 18654764]; caffeine [PMID 35688186]; cisplatin [PMID 20705681]; clofarabine [PMID 20933509]; clozapine [PMID 34122009]; coumarin [PMID 35688186]; cyclosporin A [PMID 20106945, 21632981]; deguelin [PMID 33512557]; dicrotophos [PMID 28302478]; dorsomorphin [PMID 27188386]; fenpyroximate [PMID 33512557]; ivermectin [PMID 32959892]; methylmercury chloride [PMID 23179753].
SMC3 is affected by oxybenzone [PMID 36581016]; paclitaxel [PMID 20705681]; paracetamol [PMID 21420995]; perfluorooctane-1-sulfonic acid [PMID 27153767]; phenytoin [PMID 14741686]; picoxystrobin [PMID 33512557]; piroxicam [PMID 21858171]; quercetin [PMID 21632981, 23727915]; ribonucleotide; sodium arsenite [PMID 28589171]; sunitinib [PMID 31533062]; taurine [PMID 16579726]; tebufenpyrad [PMID 33512557]; testosterone [PMID 33359661]; testosterone enanthate [PMID 17440010]; torcetrapib [PMID 23228038]; trichostatin A [PMID 27188386].